Target: AGRP
Organism: Homo sapiens
Identifier: O00253
Protein name: Agouti-related protein

Regulation collected from pathway and interaction resources:
1. FOXO1 (Forkhead box protein O1) acts on AGRP [SPIKE; PMID 16604086, 16783365]
2. FOXO1 (Forkhead box protein O1) induces transcription of AGRP [ExTRI, GEREDB, NTNU.Curated, SIGNOR, TFactS, TFe, DoRothEA confidence A; PMID 16604086, 16783365, 23462798, 28270795]
3. HIF1A (Hypoxia-inducible factor 1-alpha) regulates transcription of AGRP [HTRIdb; PMID 19828020]
4. KLF4 (Krueppel-like factor 4) induces transcription of AGRP [ExTRI, NTNU.Curated; PMID 20980461]
5. STAT3 (Signal transducer and activator of transcription 3) induces transcription of AGRP [ExTRI, KEGG, NTNU.Curated; PMID 16709597]

Intercellular roles and location: ecm, extracellular, intracellular, ligand, ligand regulator, secreted
SIGNOR pathways: Leptin Signaling